Phosphatidylcholine Biosynthesis (SMP0014212, PW015076)

Organism: Homo sapiens
Category: Metabolite Pathway / Metabolic

Steps:
1. an L-1-phosphatidylserine => Carbon dioxide + an L-1-phosphatidylethanolamine; enzyme: Phosphatidylserine decarboxylase proenzyme (PISD); in Mitochondrial Inner Membrane
2. Transport: an L-1-phosphatidylethanolamine [Mitochondrial Outer Membrane] => an L-1-phosphatidylethanolamine [Mitochondrial Inner Membrane]
3. Transport: an L-1-phosphatidylethanolamine [Endoplasmic Reticulum Membrane] => an L-1-phosphatidylethanolamine [Mitochondrial Outer Membrane]
4. S-Adenosylmethionine + an L-1-phosphatidylethanolamine => S-Adenosylhomocysteine + Phosphatidyl-N-methylethanolamine; enzyme: Phosphatidylethanolamine N-methyltransferase (PEMT); EC 2.1.1.17; in Mitochondrial membrane
5. Phosphatidyl-N-methylethanolamine + S-Adenosylmethionine => Phosphatidyl-N-dimethylethanolamine + S-Adenosylhomocysteine; enzyme: Phosphatidylethanolamine N-methyltransferase (PEMT); EC 2.1.1.71; in Mitochondrial membrane
6. S-Adenosylmethionine + Phosphatidyl-N-dimethylethanolamine => S-Adenosylhomocysteine + Phosphatidylcholine; enzyme: Phosphatidylethanolamine N-methyltransferase (PEMT); EC 2.1.1.71; in Mitochondrial Outer Membrane
7. Transport: Phosphatidylcholine [Endoplasmic Reticulum Membrane] <=> Phosphatidylcholine [Mitochondrial Outer Membrane]; spontaneous
8. Ethanolamine + Adenosine triphosphate => Adenosine diphosphate + Hydrogen Ion + O-Phosphoethanolamine; enzyme: Choline kinase alpha (CHKA); EC 2.7.1.82; in Cytosol
9. O-Phosphoethanolamine + Cytidine triphosphate => CDP-Ethanolamine + Pyrophosphate; enzyme: Ethanolamine-phosphate cytidylyltransferase (PCYT2); EC 2.7.7.14; in Endoplasmic Reticulum Membrane
10. CDP-Ethanolamine + 1,2-diacyl-sn-glycerol => an L-1-phosphatidylethanolamine + Cytidine monophosphate; enzyme: Choline/ethanolaminephosphotransferase 1 (CEPT1); EC 2.7.8.1; in Endoplasmic Reticulum Membrane
11. Adenosine triphosphate + Choline => Adenosine diphosphate + Phosphorylcholine; enzyme: Choline kinase alpha (CHKA); in Cytosol
12. Phosphorylcholine + Cytidine triphosphate => CDP-Choline + Pyrophosphate; enzyme: Choline-phosphate cytidylyltransferase A (PCYT1A); EC 2.7.7.15; in Endoplasmic Reticulum
13. 1,2-diacyl-sn-glycerol + CDP-Choline => Phosphatidylcholine + Cytidine monophosphate + Hydrogen Ion; enzyme: Choline/ethanolaminephosphotransferase 1 (CEPT1); EC 2.7.8.2; in Endoplasmic Reticulum Membrane

Proteins:
Phosphatidylethanolamine N-methyltransferase (PEMT, Q9UBM1); Phosphatidylserine decarboxylase proenzyme (PISD, Q9UG56); Ethanolamine-phosphate cytidylyltransferase (PCYT2, Q99447); Choline/ethanolaminephosphotransferase 1 (CEPT1, Q9Y6K0); Choline kinase alpha (CHKA, P35790); Choline-phosphate cytidylyltransferase A (PCYT1A, P49585)

Metabolites:
1,2-diacyl-sn-glycerol; Adenosine diphosphate; Adenosine triphosphate; CDP-Choline; CDP-Ethanolamine; Carbon dioxide; Choline; Cytidine monophosphate; Cytidine triphosphate; Ethanolamine; Hydrogen Ion; O-Phosphoethanolamine; Phosphatidyl-N-dimethylethanolamine; Phosphatidyl-N-methylethanolamine; Phosphatidylcholine; Phosphorylcholine; Pyrophosphate; S-Adenosylhomocysteine; S-Adenosylmethionine; an L-1-phosphatidylethanolamine; an L-1-phosphatidylserine

Summary:
Phosphatidylcholines (PC) are a class of phospholipids that incorporate a phosphocholine headgroup into a diacylglycerol backbone. They are the most abundant phospholipid in eukaryotic cell membranes and has both structural and signalling roles. In eukaryotes, there exist two phosphatidylcholine biosynthesis pathways: the Kennedy pathway and the methylation pathway. The Kennedy pathway begins with the direct phosphorylation of free choline into phosphocholine followed by conversion into CDP-choline and subsequently phosphatidylcholine. It is the major synthesis route in animals. The methylation pathway involves the 3 successive methylations of phosphatidylethanolamine to form phosphatidylcholine. The first reaction of the Kennedy pathway involves the cytosol-localized enzyme choline/ethanolamine kinase catalyzing the conversion of choline into phosphocholine. Second, choline-phosphate cytidylyltransferase, localized to the endoplasmic reticulum membrane, catalyzes the conversion of phosphocholine to CDP-choline. Last, choline/ethanolaminephosphotransferase catalyzes phosphatidylcholine biosynthesis from CDP-choline. It requires either magnesium or manganese ions as cofactors. A parallel Kennedy pathway forms phosphatidylethanolamine from ethanolamine - the only difference being a different enzyme, ethanolamine-phosphate cytidylyltransferase, catalyzing the second step. Phosphatidylethanolamine is also synthesized from phosphatidylserine in the mitochondrial membrane by phosphatidylserine decarboxylase. Phosphatidylethanolamine funnels into the methylation pathway in which phosphatidylethanolamine N-methyltransferase (PEMT) then catalyzes three sequential N-methylation steps to convert phosphatidylethanolamine to phosphatidylcholine. PEMT uses S-adenosyl-L-methionine as a methyl donor.

References:
PMID 19915674, PMID 22791820, PMID 10893425, PMID 24387990, PMID 24387991, PMID 7918629, PMID 1618328, PMID 16554811, PMID 15489334, PMID 9083101